Relations of Homo sapiens HOXA9 in Comparative Toxicogenomics Database, through Pathway Commons

HOXA9 is affected by 5-aza-2'-deoxycytidine [PMID 19194470]; Arsenic Trioxide [PMID 22541086, 28961318]; N(alpha)-methyl-L-tryptophan [PMID 31054353]; aflatoxin B1 [PMID 27153756]; all-trans-retinoic acid [PMID 22541086, 28961318]; amosite asbestos [PMID 29626692]; aristolochic acid A [PMID 33212167]; benzo[a]pyrene [PMID 27901495]; cisplatin [PMID 19561079]; cobalt dichloride [PMID 17553155]; crocidolite asbestos [PMID 29626692]; diethylstilbestrol [PMID 16632680]; fonofos [PMID 22847954]; parathion [PMID 22847954]; piroxicam [PMID 21858171]; silicon dioxide [PMID 23806026]; sirolimus [PMID 21245298]; sodium arsenite [PMID 29301061]; terbufos [PMID 22847954].